MNXR202560: reaction in the MetaNetX namespace

Reaction: NADH + H(+) + 2-methylbutanal + NH4(+) = 2-methylbutanamine + NAD(+) + H2O
Mass and charge balanced.
Compounds:
- NADH (MNXM10; chebi:57945), C21H27N7O14P2, charge -2, SMILES NC(=O)C1=CN([C@@H]2O[C@H](COP(=O)([O-])OP(=O)([O-])OC[C@H]3O[C@@H](N4C=NC5=C4N=CN=C5N)[C@H](O)[C@@H]3O)[C@@H](O)[C@H]2O)C=CC1
- H(+) (MNXM1; mnx:PROTON), H, charge 1, SMILES [H+]
- 2-methylbutanal (MNXM2604; chebi:16182), C5H10O, charge 0, SMILES CCC(C)C=O
- NH4(+) (MNXM729302; chebi:28938), H4N, charge 1, SMILES [H][N+]([H])([H])[H]
- 2-methylbutanamine (MNXM116898; chebi:195482), C5H14N, charge 1, SMILES CCC(C)C[NH3+]
- NAD(+) (MNXM8; chebi:57540), C21H26N7O14P2, charge -1, SMILES NC(=O)C1=CC=C[N+]([C@@H]2O[C@H](COP(=O)([O-])OP(=O)([O-])OC[C@H]3O[C@@H](N4C=NC5=C4N=CN=C5N)[C@H](O)[C@@H]3O)[C@@H](O)[C@H]2O)=C1
- H2O (WATER; mnx:WATER), H2O, charge 0, SMILES [H]O[H]

The same reaction in each source database:
- Rhea 76955: 2-methylbutanamine + NAD(+) + H2O = 2-methylbutanal + NH4(+) + NADH + H(+)
